Pathway figure: CART analysis of NER pathway and esophageal cancer risk
Paper: Genetic susceptibility to esophageal cancer: the role of the nucleotide excision repair pathway. Jennifer Pan, et al. Carcinogenesis. 2009 May;30(5):785-792. PMC2675653, F1
Automatic matches of the figure's words to Homo sapiens gene names (unchecked): XPA, ERCC6, ERCC1

Caption: CART analysis of NER pathway and esophageal cancer risk. ORs and 95% CIs (in parenthesis) are presented underneath each terminal node box. Please refer to for name of the SNPs. For each SNP, ‘WW’ represents wild type, ‘WM’ represents heterozygous genotype and ‘MM’ represents homozygous variant genotype. Note: the total number of cases and controls does not add up to 387 and 465, respectively, because only subjects without missing SNP data were included in the analysis.
